Reaction: 1-16:1(9Z)-2-lysophosphatidylcholine + Triacylglycerol (18:1(9Z)/16:1(9Z)/18:1(9Z)) = Phosphatidylcholine(16:1(9Z)/18:1(9Z)) + 1,2-Diacyl-sn-glycerol (1-(9Z)-octadecenoyl,2-(9Z)-hexadecenoyl, 18:1(9Z)/16:1(9Z))
Not balanced or not checked.

The same reaction in each source database:
- BiGG: 1-16:1(9Z)-2-lysophosphatidylcholine + Triacylglycerol (18:1(9Z)/16:1(9Z)/18:1(9Z)) = 1,2-Diacyl-sn-glycerol (1-(9Z)-octadecenoyl,2-(9Z)-hexadecenoyl, 18:1(9Z)/16:1(9Z)) + Phosphatidylcholine(16:1(9Z)/18:1(9Z))

Names: Phospholipid: diacylglycerol acyltransferase (18:1(9Z)/16:1(9Z)/18:1(9Z))

Source identifiers: BiGG PLDAGAT_OLE_HDE_OLE_PC_3_c
MetaNetX MNXR161822
